A biosynthetic gene cluster
Organism: Stigmatella aurantiaca DW4/3-1 (NCBI taxon 378806)
Biosynthetic class: NRPS, Type I (thioesterases mchC (Type I); release by macrolactonization); PKS, Iterative type I
Locus: KX622599.1. Evidence linking the locus to the compound: Knock-out studies; Heterologous expression
Annotation: completeness complete, quality questionable.

Genes, in cluster order
- APZ78816.1: cation/H(+) antiporter. predicted role: transport
- APZ78817.1: hydrolase
- APZ78818.1: ABC transporter permease
- APZ78819.1: ABC transporter ATP-binding protein. predicted role: transport
- mchA (APZ78820.1): polyketide synthase. predicted role: biosynthetic; domain order PKS_KS(Hybrid-KS) - PKS_AT - PKS_DH - PKS_ER - PKS_KR - PKS_PP
- mchB (APZ78821.1): nonribosomal peptide synthetase. predicted role: biosynthetic; domain order Condensation_LCL - AMP-binding - nMT - PCP - Condensation_LCL - AMP-binding - PCP - Epimerization - TIGR01720
- mchC (APZ78822.1): nonribosomal peptide synthetase. predicted role: biosynthetic; domain order NRPS-COM_Nterm - Condensation_DCL - AMP-binding - PCP - Condensation_LCL - AMP-binding - PCP - Condensation_LCL - AMP-binding - PCP - Condensation_LCL - AMP-binding - PCP - Thioesterase
- mchD (APZ78823.1): membrane protein
- APZ78824.1: alpha/beta hydrolase. predicted role: biosynthetic, additional; domains Abhydrolase_6, PF00561
- APZ78825.1: uncharacterized protein
- APZ78826.1: coproporphyrinogen III oxidase
- APZ78827.1: uncharacterized protein

Assembly line
Module 1 on mchA (PKS modular): ketosynthase - acyltransferase - dehydratase - enoylreductase - ketoreductase - ACP. iterative
Module 2 on mchB (NRPS type1): condensation (LCL) - adenylation selecting threonine [Structure-based inference] - methyltransferase
Module 3 on mchB (NRPS type1): condensation (LCL) - adenylation selecting leucine [Structure-based inference] - epimerase
Module 4 on mchC (NRPS type1): condensation (DCL) - adenylation selecting alanine [Structure-based inference]
Module 6 on mchC (NRPS type1): condensation (LCL) - adenylation selecting alanine [Structure-based inference]
Module 7 on mchC (NRPS type1): condensation (LCL) - adenylation selecting glutamine [Structure-based inference]

References: PMID 28128551

This cluster makes myxochromide S1 (MIBiG BGC0001429).

Compounds
- myxochromide S1: C38H54N6O8, 722.4003 Da; SMILES C\C=C\C=C\C=C\C=C\C=C\C=C\C=C\C(=O)N(C)[C@H]1[C@@H](C)OC(=O)[C@H](CCC(N)=O)NC(=O)[C@H](C)NC(=O)[C@H](C)NC(=O)[C@H](CC(C)C)NC1=O; database ids npatlas:NPA01302